Chloralose
Canis lupus familiaris, Comparative Toxicogenomics Database, MeSH D002698

Effects on cell and tissue processes:
- Chloralose inhibits the reaction [Disopyramide metabolite results in increased regulation of heart rate], in Heart (PMID 1579041)
